Organism: Bifidobacterium adolescentis (strain ATCC 15703 / DSM 20083 / NCTC 11814 / E194a)

Member: Pup--protein ligase, gene pafA (BAD_0549), UniProt A1A0U7, EC 6.3.1.19
  ATP + [prokaryotic ubiquitin-like protein]-L-glutamate + [protein]-L-lysine = ADP + phosphate + N(6)-([prokaryotic ubiquitin-like protein]-gamma-L-glutamyl)-[protein]-L-lysine.
  Function: Catalyzes the covalent attachment of the prokaryotic ubiquitin-like protein modifier Pup to the proteasomal substrate proteins, thereby targeting them for proteasomal degradation. This tagging system is termed pupylation. The ligation reaction involves the side-chain carboxylate of the C-terminal glutamate of Pup and the side-chain amino group of a substrate lysine.
  Evidence for the pathway: by sequence model
Member: Prokaryotic ubiquitin-like protein Pup, gene pup (BAD_0548.1), UniProt P0CG91
  Function: Protein modifier that is covalently attached to lysine residues of substrate proteins, thereby targeting them for proteasomal degradation. The tagging system is termed pupylation (By similarity).

Pathway: proteasomal Pup-dependent pathway (protein degradation) in Bifidobacterium adolescentis (strain ATCC 15703 / DSM 20083 / NCTC 11814 / E194a).
